Type: synthetic organic

Targets:
- colony stimulating factor 1 receptor [CSF1R] (inhibitor, inhibition; pKd 8.7; human; PMID 22037378)
- colony stimulating factor 1 receptor [CSF1R] (inhibitor, inhibition, selective; pIC50 7.2; human; PMID 16249345)
- neurotrophic receptor tyrosine kinase 1 [NTRK1] (inhibitor, inhibition; pKd 6.2; human; PMID 22037378)
- neurotrophic receptor tyrosine kinase 2 [NTRK2] (inhibitor, inhibition; pKd 7.4; human; PMID 22037378)
- neurotrophic receptor tyrosine kinase 3 [NTRK3] (inhibitor, inhibition; pKd 6.9; human; PMID 22037378)

Ligand: GW-2580